# C1c-C5a:*-*:C1c+C7a+O1a-C1c+C7a+O5a
KEGG reaction class RC01146 (atom-type changes at the reaction centre, the different atoms and the matched atoms)

## Substrate-product pairs
- Diethyl 2-methyl-3-oxosuccinate / Diethyl (2R,3R)-2-methyl-3-hydroxysuccinate

## Reactions
- Diethyl (2R,3R)-2-methyl-3-hydroxysuccinate + NADP+ <=> Diethyl 2-methyl-3-oxosuccinate + NADPH + H+ (R04387)
